EC 3.1.3.48: protein-tyrosine-phosphatase (BRENDA) (part 9 of 26)
Reaction: [a protein]-tyrosine phosphate + H2O = [a protein]-tyrosine + phosphate
Ki in Homo sapiens: 0.0063 mM for (2E)-3-(5-bromo-4-hydroxy-2-methoxyphenyl)-1-[6-(dimethylamino)-1,3-benzodioxol-5-yl]prop-2-en-1-one (pH not specified in the publication, temperature not specified in the publication) [Liu 2011]; 0.0068 mM for (2E)-1-(3-aminophenyl)-3-(5-bromo-4-hydroxy-2-methoxyphenyl)prop-2-en-1-one (pH not specified in the publication, temperature not specified in the publication) [Liu 2011]; 0.0068 mM for (2E)-3-(5-bromo-4-hydroxy-2-methoxyphenyl)-1-[2-(piperidin-1-yl)phenyl]prop-2-en-1-one (pH not specified in the publication, temperature not specified in the publication) [Liu 2011]; 0.007 mM for (2E)-3-(5-bromo-4-hydroxy-2-methoxyphenyl)-1-[3-(3-methylbut-3-en-2-yl)-4-[(3-methylbut-2-en-1-yl)oxy]phenyl]prop-2-en-1-one (pH not specified in the publication, temperature not specified in the publication) [Liu 2011]; 0.008 mM for (2E)-3-(5-bromo-4-hydroxy-2-methoxyphenyl)-1-[4-(morpholin-4-yl)phenyl]prop-2-en-1-one (pH not specified in the publication, temperature not specified in the publication) [Liu 2011]; 0.0099 mM for (2E)-3-(5-bromo-4-hydroxy-2-methoxyphenyl)-1-(4-methoxyphenyl)prop-2-en-1-one (pH not specified in the publication, temperature not specified in the publication) [Liu 2011]; 0.0103 mM for (2E)-3-[5-bromo-2-methoxy-4-(tetrahydro-2H-pyran-2-yloxy)phenyl]-1-[4-hydroxy-3-(3-methylbut-3-en-2-yl)phenyl]prop-2-en-1-one (pH not specified in the publication, temperature not specified in the publication) [Liu 2011]; 0.0108 mM for ethyl 4-[4-[(2E)-3-(5-bromo-4-hydroxy-2-methoxyphenyl)prop-2-enoyl]phenoxy]butanoate (pH not specified in the publication, temperature not specified in the publication) [Liu 2011]; 0.0111 mM for (2E)-3-(5-bromo-4-hydroxy-2-methoxyphenyl)-1-(3-methoxyphenyl)prop-2-en-1-one (pH not specified in the publication, temperature not specified in the publication) [Liu 2011]; 0.0113 mM for (2E)-3-(5-bromo-4-hydroxy-2-methoxyphenyl)-1-(3-[[(methoxycarbonyl)sulfanyl]amino]phenyl)prop-2-en-1-one (pH not specified in the publication, temperature not specified in the publication) [Liu 2011]; 0.0137 mM for (2E)-3-(5-bromo-4-hydroxy-2-methoxyphenyl)-1-(4-hydroxyphenyl)prop-2-en-1-one (pH not specified in the publication, temperature not specified in the publication) [Liu 2011]; 0.0139 mM for (2E)-3-(5-bromo-4-hydroxy-2-methoxyphenyl)-1-[2-(dimethylamino)phenyl]prop-2-en-1-one (pH not specified in the publication, temperature not specified in the publication) [Liu 2011]; 0.0152 mM for ethyl [4-[(2E)-3-(5-bromo-4-hydroxy-2-methoxyphenyl)prop-2-enoyl]phenoxy]acetate (pH not specified in the publication, temperature not specified in the publication) [Liu 2011]
Ki in Homo sapiens: 0.0184 mM for (2E)-3-(5-bromo-4-hydroxy-2-methoxyphenyl)-1-[4-(methylsulfonyl)phenyl]prop-2-en-1-one (pH not specified in the publication, temperature not specified in the publication) [Liu 2011]; 0.0264 mM for (2E)-3-(5-bromo-4-hydroxy-2-methoxyphenyl)-1-[3-(dimethylamino)phenyl]prop-2-en-1-one (pH not specified in the publication, temperature not specified in the publication) [Liu 2011]; 0.03 mM for [4-[(2E)-3-(5-bromo-4-hydroxy-2-methoxyphenyl)prop-2-enoyl]phenoxy]acetic acid (pH not specified in the publication, temperature not specified in the publication) [Liu 2011]; 0.03 mM for 4-[4-[(2E)-3-(5-bromo-4-hydroxy-2-methoxyphenyl)prop-2-enoyl]phenoxy]butanoic acid (pH not specified in the publication, temperature not specified in the publication) [Liu 2011]; 0.03 mM for (2E)-3-(5-bromo-4-hydroxy-2-methoxyphenyl)-1-[4-(dimethylamino)phenyl]prop-2-en-1-one (pH not specified in the publication, temperature not specified in the publication) [Liu 2011]; 0.006 mM for H2O2 (PTP1B, in 50 mM 3,3-dimethylglutarate (pH 6.0), at 25°C) [Meng 2013]; 0.0074 mM for H2O2 (CD45, in 50 mM 3,3-dimethylglutarate (pH 6.0), at 25°C) [Meng 2013]; 0.0075 mM for H2O2 (HePTP, in 50 mM 3,3-dimethylglutarate (pH 6.0), at 25°C) [Meng 2013]; 0.0294 mM for H2O2 (VHR, in 50 mM 3,3-dimethylglutarate (pH 6.0), at 25°C) [Meng 2013]; 0.196 mM for H2O2 (PTPalpha, in 50 mM 3,3-dimethylglutarate (pH 6.0), at 25°C) [Meng 2013]; 0.0000056 mM for Zn2+ (at pH 7.4 and 25°C) [Bellomo 2014]; 0.0216 mM for 3-[2,5-dimethyl-3-[(3-oxo-2,3-dihydro[1,3]thiazolo[3,2-a]benzimidazol-2-yl)methyl]-1H-pyrrol-1-yl]benzoic acid (pH 7.0, 25°C) [Ge 2016]; inhibition kinetic analysis of (VO2+) chelates with PTP1B, Lineweaver-Burk plots, overview [Hon 2017]; 0.00014 mM for bis(2-ethyl-maltolato)oxidovanadium(IV) (pH 5.0, 22°C, recombinant enzyme, versus DADE(pY)LIPQQG) [Hon 2017]; 0.00016 mM for bis(acetylacetonato)oxidovanadium(IV) (pH 5.0, 22°C, recombinant enzyme, versus DADE(pY)LIPQQG) [Hon 2017]; 0.0003 mM for orthovanadate (pH 5.0, 22°C, recombinant enzyme) [Hon 2017]; 0.0065 mM for bis(acetylacetonato)oxidovanadium(IV) (pH 5.0, 22°C, recombinant enzyme, versus 4-nitrophenyl phosphate) [Hon 2017]; 0.0148 mM for bis(2-ethyl-maltolato)oxidovanadium(IV) (pH 5.0, 22°C, recombinant enzyme, versus 4-nitrophenyl phosphate) [Hon 2017]; 0.0382 mM for bis(3-hydroxy-2-methyl-4(1H)pyridinonato)oxidovanadium(IV) (pH 5.0, 22°C, recombinant enzyme, versus 4-nitrophenyl phosphate) [Hon 2017]; 0.0042 mM for 2-[6-chloro-5-(1-naphthalyloxy)-1H-benzimidazol-2-yl]thio-N-(thiazol-2-yl)acetamide (pH 7.0, 37°C) [Sarabia-Sanchez 2017]
Ki in Homo sapiens: 0.0052 mM for 5-chloro-N-[6-chloro-5-(2,3-dichlorophenoxy)-1H-benzimidazol-2-yl]-1-methyl-2-(methylthio)-1H-benz-imidazole-6-carboxamide (pH 7.0, 37°C) [Sarabia-Sanchez 2017]; 0.0413 mM for N-[6-chloro-5-(2,3-dichlorophenoxy)-1H-benzimidazol-2-yl]-2,2,2-trifluoroacetamide (pH 7.0, 37°C) [Sarabia-Sanchez 2017]
IC50 in Homo sapiens: 0.0562 mM for Sodium vanadate [Ferreira 2006]; 0.0796 mM for 4-methoxy-3-(5-methoxy-1-benzofuran-6-yl)-5-(4-methoxyphenyl)isoxazole [Ferreira 2006]; 0.0804 mM for 4-methoxy-3-(5-methoxy-1-benzofuran-6-yl)-5-phenylisoxazole [Ferreira 2006]; 0.00017 mM for (2R)-2-benzyl-3-[2,6-dibromo-4-(6-bromo-5a,11a-dihydrobenzo[b]naphtho[2,3-d]furan-11-yl)phenyl]propanoic acid [Lavecchia 2006]; 0.00021 mM for 6-chloro-7-[(2-morpholin-4-ylethyl)amino]quinoline-5,8-dione [Lavecchia 2006]; 0.0003 mM for 6-chloro-7-(2,3-dihydro-1H-inden-1-ylamino)quinoline-5,8-dione [Lavecchia 2006]; 0.00037 mM for methyl 5-amino-6-(7-amino-6-methoxy-5,8-dioxo-5,8-dihydroquinolin-2-yl)-4-(2-hydroxy-3,4-dimethoxyphenyl)-3-methylpyridine-2-carboxylate [Lavecchia 2006]; 0.00062 mM for N-(3-[(4-chlorophenyl)sulfanyl]-1,4-dioxo-1,4-dihydronaphthalen-2-yl)acetamide [Lavecchia 2006]; 0.00082 mM for 7-chloro-6-[(2-morpholin-4-ylethyl)amino]quinoline-5,8-dione [Lavecchia 2006]; 0.00089 mM for N-(1,4-dioxo-1,4-dihydronaphthalen-2-yl)-N-(4-methylphenyl)acetamide [Lavecchia 2006]; 0.001 mM for 2,5-dihydroxy-3-[7-(2-methylbenzyl)-1H-indol-3-yl]cyclohexa-2,5-diene-1,4-dione [Lavecchia 2006]; 0.0039 mM for N-[5-(dimethylamino)-2-hydroxy-3-methoxybenzyl]-N-methyl-2-(4-nitrophenyl)ethanaminium [Lavecchia 2006]; 0.005 mM for 4-oxo-8-(phenylsulfanyl)-1,4-dihydro-1,7-naphthyridine-3-carboxylic acid [Lavecchia 2006]; 0.0056 mM for 2,5-dihydroxy-3-[7-(3-methylbut-2-en-1-yl)-1H-indol-3-yl]cyclohexa-2,5-diene-1,4-dione [Lavecchia 2006]; 0.021 mM for (E)-N-[4-(4-chlorophenyl)-5-propyl-1,3-thiazol-2-yl]-2-(3,4-dichlorophenyl)ethenesulfonamide [Lavecchia 2006]; 0.022 mM for (E)-N-(4,5-diphenyl-1,3-thiazol-2-yl)-2-naphthalen-2-ylethenesulfonamide [Lavecchia 2006]; 0.002 mM for small t antigen (using p-nitrophenyl phosphate as a substrate) [Chen 2007]; 0.0046 mM for 6-hydroxy-3-[1-[4-(naphthalen-1-ylamino)-4-oxobutyl]-1H-1,2,3-triazol-4-yl]-2-phenyl-1-benzofuran-5-carboxylic acid [Yu 2007]; 0.00015 mM for 3-(4-carboxy-benzyloxy)-28-[4-butyric((s)-1-carboxyphenylethyl)-amide]-DELTA12-oleanene [Zhang 2008b]; 0.00044 mM for 28-[4-butyric(1-carboxy-3,4-oxymethyleneoxyphenylethyl)-amide]-DELTA12-oleanene [Zhang 2008b]; 0.00045 mM for 28-[4-butyric(1-carboxy-p-nitrophenylethyl)-amide]-DELTA12-oleanene [Zhang 2008b]; 0.00051 mM for 28-[4-butyric(1-carboxy-m-chlorophenylethyl)-amide]-DELTA12-oleanene [Zhang 2008b]; 0.00052 mM for 28-[4-butyric(1-carboxy-m-methoxyphenylethyl)-amide]-DELTA12-oleanene [Zhang 2008b]
IC50 in Homo sapiens: 0.00053 mM for 28-[4-butyric(1-carboxy-o-methoxyphenylethyl)-amide]-DELTA12-oleanene [Zhang 2008b]; 0.00054 mM for 3-(4-carboxy-benzyloxy)-oleanolic acid [Zhang 2008b]; 0.00055 mM for 28-[4-butyric((S)-1-carboxy-methylthioethyl)-amide]-DELTA12-oleanene [Zhang 2008b]; 0.00055 mM for 28-[4-butyric(1-carboxy-o-methylphenylethyl)-amide]-DELTA12-oleanene [Zhang 2008b]; 0.00056 mM for 28-[4-butyric(1-carboxy-o-chlorophenylethyl)-amide]-DELTA12-oleanene [Zhang 2008b]; 0.00057 mM for 28-[4-butyric((S)-1-carboxy-phenylethyl)-amide]-DELTA12-oleanene [Zhang 2008b]; 0.00057 mM for 28-[4-butyric(1-carboxy-p-fluorophenylethyl)-amide]-DELTA12-oleanene [Zhang 2008b]; 0.00059 mM for 28-(12-dodecanoic)-oleanolic acid [Zhang 2008b]; 0.00059 mM for 28-[4-butyric((S)-1-carboxy-3-indole-ethyl)-amide]-DELTA12-oleanene [Zhang 2008b]; 0.0006 mM for 28-[4-butyric(1-carboxy-p-methoxyphenylethyl)-amide]-DELTA12-oleanene [Zhang 2008b]; 0.00061 mM for 28-[4-butyric(1-carboxy-p-chlorophenylethyl)-amide]-DELTA12-oleanene [Zhang 2008b]; 0.00062 mM for 3-(3-carboxy-benzyloxy)-oleanolic acid [Zhang 2008b]; 0.00063 mM for 28-[4-butyric(1-carboxy-3,5-dimethoxyphenylethyl)-amide]-DELTA12-oleanene [Zhang 2008b]; 0.00065 mM for 28-[4-butyric(1-carboxy-p-methylphenylethyl)-amide]-DELTA12-oleanene [Zhang 2008b]; 0.00066 mM for 28-[4-butyric(1-carboxy-2,3-dimethoxyphenylethyl)-amide]-DELTA12-oleanene [Zhang 2008b]; 0.00072 mM for 28-(10-decanoic)-oleanolic acid [Zhang 2008b]; 0.00074 mM for 28-[4-butyric((R)-1-carboxy-phenylethyl)-amide]-DELTA12-oleanene [Zhang 2008b]; 0.00078 mM for 28-(8-octanoic)-oleanolic acid [Zhang 2008b]; 0.00082 mM for 28-[4-butyric(1-carboxy-3,4-dimethoxyphenylethyl)-amide]-DELTA12-oleanene [Zhang 2008b]; 0.00088 mM for 28-(6-hexanoic)-oleanolic acid [Zhang 2008b]; 0.00133 mM for 28-(4-butyric)-oleanolic acid [Zhang 2008b]; 0.0021 mM for 28-(2-acetic)-oleanolic acid [Zhang 2008b]; 0.00233 mM for 3-(2,2'-dimethyl-carboxypropanoyloxy)-oleanolic acid [Zhang 2008b]; 0.00261 mM for 3-dehydroxy-oleanolic acid [Zhang 2008b]; 0.00267 mM for 3-benzyloxy-oleanolic acid [Zhang 2008b]; 0.00272 mM for 3-(2-carboxy-benzyloxy)-oleanolic acid [Zhang 2008b]; 0.00285 mM for 3-methylene-oleanolic acid [Zhang 2008b]; 0.00286 mM for 3-oxalyl-oleanolic acid [Zhang 2008b]; 0.00289 mM for 3-ethyl oxalyl-oleanolic acid [Zhang 2008b]; 0.00319 mM for 28-(p-carboxyphenyl)-oleanolic acid amide [Zhang 2008b]; 0.00331 mM for 28-(L-phenylalanine)-oleanolic acid amide [Zhang 2008b]; 0.0037 mM for oleanolic acid [Zhang 2008b]
IC50 in Homo sapiens: 0.00444 mM for methyl oleanolic acid ester [Zhang 2008b]; 0.00458 mM for 3-(2-carboxybenzoyloxy)-oleanolic acid [Zhang 2008b]; 0.00462 mM for 28-[4-butyric((S)-1-carboxy-5-imidazole-ethyl)-amide]-DELTA12-oleanene [Zhang 2008b]; 0.00476 mM for oleanolic acid amide [Zhang 2008b]; 0.00505 mM for 3alpha-oleanolic acid [Zhang 2008b]; 0.00532 mM for 3-oxo-oleanolic acid [Zhang 2008b]; 0.00573 mM for 4,4'-[benzene-1,4-diylbis(methanediyloxy)]dibenzoic acid [Zhang 2008b]; 0.00597 mM for 3-carboxypropanoyloxy-oleanolic acid [Zhang 2008b]; 0.0081 mM for benzyl oleanolic acid amide [Zhang 2008b]; 0.00861 mM for benzyl oleanolic acid ester [Zhang 2008b]; 0.0092 mM for methyl oleanolic acid amide [Zhang 2008b]; 0.01544 mM for 28-(glycine)-oleanolic acid amide [Zhang 2008b]; 0.01635 mM for 28-(L-glutamic acid)-oleanolic acid amide [Zhang 2008b]; 0.02 mM for oleanolic alcohol (IC50 above 0.02 mM) [Zhang 2008b]; 0.0003 mM for NSC-87877 (Shp2, in 25 mM MOPS (pH 7.0), 50 mM NaCl, 0.05% (v/v) Tween 20, 1 mM dithiothreitol, at 25°C) [Lawrence 2008]; 0.0008 mM for (Z)-3-(2-(2-carboxyphenyl)hydrazono)-2-oxoindoline-5-carboxylic acid (Shp2, in 25 mM MOPS (pH 7.0), 50 mM NaCl, 0.05% (v/v) Tween 20, 1 mM dithiothreitol, at 25°C) [Lawrence 2008]; 0.001 mM for (Z)-3-(2-(5-(N-(4-fluorobenzyl)sulfamoyl)-2-oxoindolin-3-ylidene)hydrazinyl)benzoic acid (Shp2, in 25 mM MOPS (pH 7.0), 50 mM NaCl, 0.05% (v/v) Tween 20, 1 mM dithiothreitol, at 25°C) [Lawrence 2008]; 0.0013 mM for (Z)-4-(2-(5-(N-benzylsulfamoyl)-2-oxoindolin-3-ylidene)hydrazinyl) benzoic acid (Shp2, in 25 mM MOPS (pH 7.0), 50 mM NaCl, 0.05% (v/v) Tween 20, 1 mM dithiothreitol, at 25°C) [Lawrence 2008]; 0.0014 mM for (Z)-3-(2-(5-(N-(4-chlorobenzyl)sulfamoyl)-2-oxoindolin-3-ylidene)hydrazinyl)benzoic acid (Shp2, in 25 mM MOPS (pH 7.0), 50 mM NaCl, 0.05% (v/v) Tween 20, 1 mM dithiothreitol, at 25°C) [Lawrence 2008]; 0.0015 mM for (Z)-3-(2-(2-carboxyphenyl)hydrazono)-2-oxoindoline-5-carboxylic acid (PTP1B, in 25 mM MOPS (pH 7.0), 50 mM NaCl, 0.05% (v/v) Tween 20, 1 mM dithiothreitol, at 25°C) [Lawrence 2008]; 0.0018 mM for N,N'-[benzene-1,4-diylbis(propane-2,2-diylbenzene-4,1-diyl)]bis(1,1,1-trifluoromethanesulfonamide) [Lawrence 2008]; 0.0025 mM for (Z)-4-(2-(5-(N-benzylsulfamoyl)-2-oxoindolin-3-ylidene)hydrazinyl) benzoic acid (PTP1B, in 25 mM MOPS (pH 7.0), 50 mM NaCl, 0.05% (v/v) Tween 20, 1 mM dithiothreitol, at 25°C) [Lawrence 2008]; 0.0025 mM for NAT6-297775 (Shp2, in 25 mM MOPS (pH 7.0), 50 mM NaCl, 0.05% (v/v) Tween 20, 1 mM dithiothreitol, at 25°C) [Lawrence 2008]
IC50 in Homo sapiens: 0.0038 mM for (Z)-3-(2-(5-(N-(3-chlorobenzyl)sulfamoyl)-2-oxoindolin-3-ylidene)hydrazinyl)benzoic acid (Shp2, in 25 mM MOPS (pH 7.0), 50 mM NaCl, 0.05% (v/v) Tween 20, 1 mM dithiothreitol, at 25°C) [Lawrence 2008]; 0.0044 mM for 3-[(2-nitrophenyl)hydrazono]-2-oxo-2,3-dihydro-1H-indole-5-sulfonic acid 4-chlorobenzylamide (Shp2, in 25 mM MOPS (pH 7.0), 50 mM NaCl, 0.05% (v/v) Tween 20, 1 mM dithiothreitol, at 25°C) [Lawrence 2008]; 0.0045 mM for 3-[N'-(5-isopropylsulfamoyl-2-oxo-1,2-dihydroindol-3-ylidene)-hydrazino]benzoic acid (Shp2, in 25 mM MOPS (pH 7.0), 50 mM NaCl, 0.05% (v/v) Tween 20, 1 mM dithiothreitol, at 25°C) [Lawrence 2008]; 0.0045 mM for 4-[N'-(5-isopropylsulfamoyl-2-oxo-1,2-dihydroindol-3-ylidene)-hydrazino]benzoic acid (Shp2, in 25 mM MOPS (pH 7.0), 50 mM NaCl, 0.05% (v/v) Tween 20, 1 mM dithiothreitol, at 25°C) [Lawrence 2008]; 0.0048 mM for (Z)-3-(2-(5-(N-(3-chloro-4-fluorobenzyl)sulfamoyl)-2-oxoindolin-3-ylidene)hydrazinyl)benzoic acid (Shp2, in 25 mM MOPS (pH 7.0), 50 mM NaCl, 0.05% (v/v) Tween 20, 1 mM dithiothreitol, at 25°C) [Lawrence 2008]; 0.005 mM for (Z)-3-(2-(5-(N-(4-methylbenzyl)sulfamoyl)-2-oxoindolin-3-ylidene)hydrazinyl)benzoic acid (Shp2, in 25 mM MOPS (pH 7.0), 50 mM NaCl, 0.05% (v/v) Tween 20, 1 mM dithiothreitol, at 25°C) [Lawrence 2008]; 0.0052 mM for (Z)-3-(2-(5-(N-(2,4-dichlorophenethyl)sulfamoyl)-2-oxoindolin-3-ylidene)hydrazinyl)benzoic acid (Shp2, in 25 mM MOPS (pH 7.0), 50 mM NaCl, 0.05% (v/v) Tween 20, 1 mM dithiothreitol, at 25°C) [Lawrence 2008]; 0.0055 mM for (Z)-3-(2-(5-(N-(2-chlorobenzyl)sulfamoyl)-2-oxoindolin-3-ylidene)hydrazinyl)benzoic acid (Shp2, in 25 mM MOPS (pH 7.0), 50 mM NaCl, 0.05% (v/v) Tween 20, 1 mM dithiothreitol, at 25°C) [Lawrence 2008]; 0.0059 mM for (Z)-4-(2-(5-(N-(4-chlorobenzyl)sulfamoyl)-2-oxoindolin-3-ylidene)hydrazinyl)benzoic acid (Shp2, in 25 mM MOPS (pH 7.0), 50 mM NaCl, 0.05% (v/v) Tween 20, 1 mM dithiothreitol, at 25°C) [Lawrence 2008]; 0.0063 mM for (Z)-4-(2-(5-(N-(4-fluorobenzyl)sulfamoyl)-2-oxoindolin-3-ylidene)hydrazinyl)benzoic acid (Shp2, in 25 mM MOPS (pH 7.0), 50 mM NaCl, 0.05% (v/v) Tween 20, 1 mM dithiothreitol, at 25°C) [Lawrence 2008]; 0.0071 mM for (Z)-4-(2-(5-(N-benzylsulfamoyl)-2-oxoindolin-3-ylidene)hydrazinyl) benzoic acid (Shp1, in 25 mM MOPS (pH 7.0), 50 mM NaCl, 0.05% (v/v) Tween 20, 1 mM dithiothreitol, at 25°C) [Lawrence 2008]; 0.0074 mM for (Z)-4-(2-(5-(N-(2-chlorobenzyl)sulfamoyl)-2-oxoindolin-3-ylidene)hydrazinyl)benzoic acid (Shp2, in 25 mM MOPS (pH 7.0), 50 mM NaCl, 0.05% (v/v) Tween 20, 1 mM dithiothreitol, at 25°C) [Lawrence 2008]
IC50 in Homo sapiens: 0.0075 mM for (Z)-4-(2-(5-(N-(4-chlorobenzyl)sulfamoyl)-2-oxoindolin-3-ylidene)hydrazinyl)benzoic acid (PTP1B, in 25 mM MOPS (pH 7.0), 50 mM NaCl, 0.05% (v/v) Tween 20, 1 mM dithiothreitol, at 25°C) [Lawrence 2008]; 0.0083 mM for (Z)-4-(2-(5-(N-(4-chloro-3-(trifluoromethyl)benzyl)sulfamoyl)-2-oxoindolin-3-ylidene)hydrazinyl)benzoic acid (Shp2, in 25 mM MOPS (pH 7.0), 50 mM NaCl, 0.05% (v/v) Tween 20, 1 mM dithiothreitol, at 25°C) [Lawrence 2008]; 0.0093 mM for 4-[N'-(5-isopropylsulfamoyl-2-oxo-1,2-dihydroindol-3-ylidene)-hydrazino]benzoic acid (PTP1B, in 25 mM MOPS (pH 7.0), 50 mM NaCl, 0.05% (v/v) Tween 20, 1 mM dithiothreitol, at 25°C) [Lawrence 2008]; 0.0098 mM for 3-[(2-nitrophenyl)hydrazono]-2-oxo-2,3-dihydro-1H-indole-5-sulfonic acid 4-chlorobenzylamide (PTP1B, in 25 mM MOPS (pH 7.0), 50 mM NaCl, 0.05% (v/v) Tween 20, 1 mM dithiothreitol, at 25°C) [Lawrence 2008]; 0.01 mM for N-([4-[difluoro(phosphono)methyl]phenyl]acetyl)-a-aspartyl-4-[difluoro(phosphono)methyl]phenylalaninamide [Lawrence 2008]; 0.0106 mM for (Z)-3-(2-(5-(N-(4-chloro-3-(trifluoromethyl)benzyl)sulfamoyl)-2-oxoindolin-3-ylidene)hydrazinyl)benzoic acid (Shp2, in 25 mM MOPS (pH 7.0), 50 mM NaCl, 0.05% (v/v) Tween 20, 1 mM dithiothreitol, at 25°C) [Lawrence 2008]; 0.0108 mM for (Z)-4-(2-(5-(N-(4-fluorobenzyl)sulfamoyl)-2-oxoindolin-3-ylidene)hydrazinyl)benzoic acid (Shp1, in 25 mM MOPS (pH 7.0), 50 mM NaCl, 0.05% (v/v) Tween 20, 1 mM dithiothreitol, at 25°C) [Lawrence 2008]; 0.0113 mM for (Z)-3-(2-(5-(N-(4-methylbenzyl)sulfamoyl)-2-oxoindolin-3-ylidene)hydrazinyl)benzoic acid (PTP1B, in 25 mM MOPS (pH 7.0), 50 mM NaCl, 0.05% (v/v) Tween 20, 1 mM dithiothreitol, at 25°C) [Lawrence 2008]; 0.0114 mM for (Z)-4-(2-(5-(N-(4-fluorobenzyl)sulfamoyl)-2-oxoindolin-3-ylidene)hydrazinyl)benzoic acid (PTP1B, in 25 mM MOPS (pH 7.0), 50 mM NaCl, 0.05% (v/v) Tween 20, 1 mM dithiothreitol, at 25°C) [Lawrence 2008]; 0.0117 mM for (Z)-4-(2-(5-(N-(2-chlorobenzyl)sulfamoyl)-2-oxoindolin-3-ylidene)hydrazinyl)benzoic acid (PTP1B, in 25 mM MOPS (pH 7.0), 50 mM NaCl, 0.05% (v/v) Tween 20, 1 mM dithiothreitol, at 25°C) [Lawrence 2008]; 0.0119 mM for 3-[(2-nitrophenyl)hydrazono]-2-oxo-2,3-dihydro-1H-indole-5-sulfonamide (Shp2, in 25 mM MOPS (pH 7.0), 50 mM NaCl, 0.05% (v/v) Tween 20, 1 mM dithiothreitol, at 25°C) [Lawrence 2008]; 0.0145 mM for (Z)-3-(2-(5-(N-(4-fluorobenzyl)sulfamoyl)-2-oxoindolin-3-ylidene)hydrazinyl)benzoic acid (PTP1B, in 25 mM MOPS (pH 7.0), 50 mM NaCl, 0.05% (v/v) Tween 20, 1 mM dithiothreitol, at 25°C) [Lawrence 2008]
IC50 in Homo sapiens: 0.0154 mM for (Z)-3-(2-(5-(N-(3-chlorobenzyl)sulfamoyl)-2-oxoindolin-3-ylidene)hydrazinyl)benzoic acid (PTP1B, in 25 mM MOPS (pH 7.0), 50 mM NaCl, 0.05% (v/v) Tween 20, 1 mM dithiothreitol, at 25°C) [Lawrence 2008]; 0.0154 mM for (Z)-3-(2-(2-carboxyphenyl)hydrazono)-2-oxoindoline-5-carboxylic acid (Shp1, in 25 mM MOPS (pH 7.0), 50 mM NaCl, 0.05% (v/v) Tween 20, 1 mM dithiothreitol, at 25°C) [Lawrence 2008]; 0.0157 mM for 3-[N'-(5-isopropylsulfamoyl-2-oxo-1,2-dihydroindol-3-ylidene)-hydrazino]benzoic acid (Shp1, in 25 mM MOPS (pH 7.0), 50 mM NaCl, 0.05% (v/v) Tween 20, 1 mM dithiothreitol, at 25°C) [Lawrence 2008]; 0.0158 mM for (Z)-3-(2-(3-carboxyphenyl)hydrazono)-2-oxoindoline-5-carboxylic acid (Shp2, in 25 mM MOPS (pH 7.0), 50 mM NaCl, 0.05% (v/v) Tween 20, 1 mM dithiothreitol, at 25°C) [Lawrence 2008]; 0.0159 mM for (Z)-3-(2-(5-(N-(2-chlorobenzyl)sulfamoyl)-2-oxoindolin-3-ylidene)hydrazinyl)benzoic acid (Shp1, in 25 mM MOPS (pH 7.0), 50 mM NaCl, 0.05% (v/v) Tween 20, 1 mM dithiothreitol, at 25°C) [Lawrence 2008]; 0.018 mM for (Z)-3-(2-(5-(N-(4-chlorobenzyl)sulfamoyl)-2-oxoindolin-3-ylidene)hydrazinyl)benzoic acid (Shp1, in 25 mM MOPS (pH 7.0), 50 mM NaCl, 0.05% (v/v) Tween 20, 1 mM dithiothreitol, at 25°C) [Lawrence 2008]; 0.0181 mM for (Z)-4-(2-(5-(N-(4-chlorobenzyl)sulfamoyl)-2-oxoindolin-3-ylidene)hydrazinyl)benzoic acid (Shp1, in 25 mM MOPS (pH 7.0), 50 mM NaCl, 0.05% (v/v) Tween 20, 1 mM dithiothreitol, at 25°C) [Lawrence 2008]; 0.0183 mM for (Z)-3-(2-(5-(N-(4-fluorobenzyl)sulfamoyl)-2-oxoindolin-3-ylidene)hydrazinyl)benzoic acid (Shp1, in 25 mM MOPS (pH 7.0), 50 mM NaCl, 0.05% (v/v) Tween 20, 1 mM dithiothreitol, at 25°C) [Lawrence 2008]; 0.0188 mM for (Z)-3-(2-(5-(N-(4-chlorobenzyl)sulfamoyl)-2-oxoindolin-3-ylidene)hydrazinyl)benzoic acid (PTP1B, in 25 mM MOPS (pH 7.0), 50 mM NaCl, 0.05% (v/v) Tween 20, 1 mM dithiothreitol, at 25°C) [Lawrence 2008]; 0.0193 mM for (Z)-3-(2-(5-(N-(2,4-dichlorophenethyl)sulfamoyl)-2-oxoindolin-3-ylidene)hydrazinyl)benzoic acid (PTP1B, in 25 mM MOPS (pH 7.0), 50 mM NaCl, 0.05% (v/v) Tween 20, 1 mM dithiothreitol, at 25°C) [Lawrence 2008]; 0.0194 mM for (Z)-3-(2-(5-(N-(2-chlorobenzyl)sulfamoyl)-2-oxoindolin-3-ylidene)hydrazinyl)benzoic acid (PTP1B, in 25 mM MOPS (pH 7.0), 50 mM NaCl, 0.05% (v/v) Tween 20, 1 mM dithiothreitol, at 25°C) [Lawrence 2008]; 0.0194 mM for (Z)-3-(2-(5-(4-chlorobenzylcarbamoyl)-2-oxoindolin-3-ylidene)-hydrazinyl)benzoic acid (Shp1, in 25 mM MOPS (pH 7.0), 50 mM NaCl, 0.05% (v/v) Tween 20, 1 mM dithiothreitol, at 25°C) [Lawrence 2008]
IC50 in Homo sapiens: 0.0223 mM for (Z)-3-(2-(5-(4-chlorobenzylcarbamoyl)-2-oxoindolin-3-ylidene)-hydrazinyl)benzoic acid (Shp2, in 25 mM MOPS (pH 7.0), 50 mM NaCl, 0.05% (v/v) Tween 20, 1 mM dithiothreitol, at 25°C) [Lawrence 2008]; 0.0229 mM for (Z)-2-(2-(5-(N-(4-chloro-3-(trifluoromethyl)benzyl)sulfamoyl)-2-oxoindolin-3-ylidene)hydrazinyl)benzoic acid (Shp2, in 25 mM MOPS (pH 7.0), 50 mM NaCl, 0.05% (v/v) Tween 20, 1 mM dithiothreitol, at 25°C) [Lawrence 2008]; 0.0257 mM for (Z)-2-(2-(5-(N-(4-chloro-3-(trifluoromethyl)benzyl)sulfamoyl)-2-oxoindolin-3-ylidene)hydrazinyl)benzoic acid (PTP1B, in 25 mM MOPS (pH 7.0), 50 mM NaCl, 0.05% (v/v) Tween 20, 1 mM dithiothreitol, at 25°C) [Lawrence 2008]; 0.0277 mM for 4-[N'-(5-isopropylsulfamoyl-2-oxo-1,2-dihydroindol-3-ylidene)-hydrazino]benzoic acid (Shp1, in 25 mM MOPS (pH 7.0), 50 mM NaCl, 0.05% (v/v) Tween 20, 1 mM dithiothreitol, at 25°C) [Lawrence 2008]; 0.0324 mM for (Z)-2-(2-(5-(N-(4-chloro-3-(trifluoromethyl)benzyl)sulfamoyl)-2-oxoindolin-3-ylidene)hydrazinyl)benzoic acid (Shp1, in 25 mM MOPS (pH 7.0), 50 mM NaCl, 0.05% (v/v) Tween 20, 1 mM dithiothreitol, at 25°C) [Lawrence 2008]; 0.0326 mM for (Z)-3-(2-(5-(N-(4-methylbenzyl)sulfamoyl)-2-oxoindolin-3-ylidene)hydrazinyl)benzoic acid (Shp1, in 25 mM MOPS (pH 7.0), 50 mM NaCl, 0.05% (v/v) Tween 20, 1 mM dithiothreitol, at 25°C) [Lawrence 2008]; 0.0328 mM for (Z)-4-(2-(5-(N-(4-chloro-3-(trifluoromethyl)benzyl)sulfamoyl)-2-oxoindolin-3-ylidene)hydrazinyl)benzoic acid (PTP1B, in 25 mM MOPS (pH 7.0), 50 mM NaCl, 0.05% (v/v) Tween 20, 1 mM dithiothreitol, at 25°C) [Lawrence 2008]; 0.0371 mM for 3-[N'-(5-isopropylsulfamoyl-2-oxo-1,2-dihydroindol-3-ylidene)-hydrazino]benzoic acid (PTP1B, in 25 mM MOPS (pH 7.0), 50 mM NaCl, 0.05% (v/v) Tween 20, 1 mM dithiothreitol, at 25°C) [Lawrence 2008]; 0.0382 mM for (Z)-3-(2-(3-carboxyphenyl)hydrazono)-2-oxoindoline-5-carboxylic acid (PTP1B, in 25 mM MOPS (pH 7.0), 50 mM NaCl, 0.05% (v/v) Tween 20, 1 mM dithiothreitol, at 25°C) [Lawrence 2008]; 0.0409 mM for 3-[(2-nitrophenyl)hydrazono]-2-oxo-2,3-dihydro-1H-indole-5-sulfonic acid 4-chlorobenzylamide (Shp1, in 25 mM MOPS (pH 7.0), 50 mM NaCl, 0.05% (v/v) Tween 20, 1 mM dithiothreitol, at 25°C) [Lawrence 2008]; 0.0425 mM for (Z)-3-(2-(5-(N-(3-chlorobenzyl)sulfamoyl)-2-oxoindolin-3-ylidene)hydrazinyl)benzoic acid (Shp1, in 25 mM MOPS (pH 7.0), 50 mM NaCl, 0.05% (v/v) Tween 20, 1 mM dithiothreitol, at 25°C) [Lawrence 2008]; 0.0431 mM for (Z)-4-(2-(5-(N-(4-chloro-3-(trifluoromethyl)benzyl)sulfamoyl)-2-oxoindolin-3-ylidene)hydrazinyl)benzoic acid (Shp1, in 25 mM MOPS (pH 7.0), 50 mM NaCl, 0.05% (v/v) Tween 20, 1 mM dithiothreitol, at 25°C) [Lawrence 2008]
IC50 in Homo sapiens: 0.0468 mM for (Z)-3-(2-(2-nitrophenyl)hydrazono)-2-oxoindoline-5-sulfonic acid (Shp2, in 25 mM MOPS (pH 7.0), 50 mM NaCl, 0.05% (v/v) Tween 20, 1 mM dithiothreitol, at 25°C) [Lawrence 2008]; 0.0549 mM for (Z)-3-(2-(5-(N-(3-chloro-4-fluorobenzyl)sulfamoyl)-2-oxoindolin-3-ylidene)hydrazinyl)benzoic acid (PTP1B, in 25 mM MOPS (pH 7.0), 50 mM NaCl, 0.05% (v/v) Tween 20, 1 mM dithiothreitol, at 25°C) [Lawrence 2008]; 0.0608 mM for (Z)-4-(2-(5-(N-(2-chlorobenzyl)sulfamoyl)-2-oxoindolin-3-ylidene)hydrazinyl)benzoic acid (Shp1, in 25 mM MOPS (pH 7.0), 50 mM NaCl, 0.05% (v/v) Tween 20, 1 mM dithiothreitol, at 25°C) [Lawrence 2008]; 0.0631 mM for (Z)-3-(2-(5-(N-(4-chloro-3-(trifluoromethyl)benzyl)sulfamoyl)-2-oxoindolin-3-ylidene)hydrazinyl)benzoic acid (PTP1B, in 25 mM MOPS (pH 7.0), 50 mM NaCl, 0.05% (v/v) Tween 20, 1 mM dithiothreitol, at 25°C) [Lawrence 2008]; 0.068 mM for (Z)-3-(2-(2-nitrophenyl)hydrazono)-2-oxoindoline-5-sulfonic acid (Shp1, in 25 mM MOPS (pH 7.0), 50 mM NaCl, 0.05% (v/v) Tween 20, 1 mM dithiothreitol, at 25°C) [Lawrence 2008]; 0.0724 mM for (Z)-3-(2-(3-carboxyphenyl)hydrazono)-2-oxoindoline-5-carboxylic acid (Shp1, in 25 mM MOPS (pH 7.0), 50 mM NaCl, 0.05% (v/v) Tween 20, 1 mM dithiothreitol, at 25°C) [Lawrence 2008]; 0.0734 mM for (Z)-3-(2-(5-(N-(2,4-dichlorophenethyl)sulfamoyl)-2-oxoindolin-3-ylidene)hydrazinyl)benzoic acid (Shp1, in 25 mM MOPS (pH 7.0), 50 mM NaCl, 0.05% (v/v) Tween 20, 1 mM dithiothreitol, at 25°C) [Lawrence 2008]; 0.0742 mM for (Z)-3-(2-(5-(N-(4-chloro-3-(trifluoromethyl)benzyl)sulfamoyl)-2-oxoindolin-3-ylidene)hydrazinyl)benzoic acid (Shp1, in 25 mM MOPS (pH 7.0), 50 mM NaCl, 0.05% (v/v) Tween 20, 1 mM dithiothreitol, at 25°C) [Lawrence 2008]; 0.0967 mM for (Z)-3-(2-(2-nitrophenyl)hydrazono)-2-oxoindoline-5-sulfonic acid (PTP1B, in 25 mM MOPS (pH 7.0), 50 mM NaCl, 0.05% (v/v) Tween 20, 1 mM dithiothreitol, at 25°C) [Lawrence 2008]; 0.1037 mM for 3-[(2-nitrophenyl)hydrazono]-2-oxo-2,3-dihydro-1H-indole-5-sulfonamide (Shp1, in 25 mM MOPS (pH 7.0), 50 mM NaCl, 0.05% (v/v) Tween 20, 1 mM dithiothreitol, at 25°C) [Lawrence 2008]; 0.1228 mM for (Z)-3-(2-(5-(N-(3-chloro-4-fluorobenzyl)sulfamoyl)-2-oxoindolin-3-ylidene)hydrazinyl)benzoic acid (Shp1, in 25 mM MOPS (pH 7.0), 50 mM NaCl, 0.05% (v/v) Tween 20, 1 mM dithiothreitol, at 25°C) [Lawrence 2008]; 0.1566 mM for 3-[(2-nitrophenyl)hydrazono]-2-oxo-2,3-dihydro-1H-indole-5-sulfonamide (PTP1B, in 25 mM MOPS (pH 7.0), 50 mM NaCl, 0.05% (v/v) Tween 20, 1 mM dithiothreitol, at 25°C) [Lawrence 2008]
IC50 in Homo sapiens: 0.3 mM for (Z)-3-(2-(5-(4-chlorobenzylcarbamoyl)-2-oxoindolin-3-ylidene)-hydrazinyl)benzoic acid (IC50 above 0.3 mM, PTP1B, in 25 mM MOPS (pH 7.0), 50 mM NaCl, 0.05% (v/v) Tween 20, 1 mM dithiothreitol, at 25°C) [Lawrence 2008]; 0.0031 mM for ursolic acid [Thuong 2008]; 0.0035 mM for oleanonic acid [Thuong 2008]; 0.0039 mM for pomolic acid [Thuong 2008]; 0.0041 mM for RK-682 [Thuong 2008]; 0.0076 mM for oleanolic acid [Thuong 2008]; 0.0081 mM for 19alpha,24-dihydroxyurs-12-en-3-on-28-oic acid [Thuong 2008]; 0.0109 mM for rotungenic acid [Thuong 2008]; 0.0128 mM for 24-hydroxyursolic acid [Thuong 2008]; 0.0156 mM for uvaol [Thuong 2008]; 0.0188 mM for spathodic acid [Thuong 2008]; 0.0013 mM for CinnGel 2ME [Ishino 2008]; 0.0045 mM for RK-682 (in 50 mM citrate (pH 6.0), 0.1 M NaCl, 1 mM EDTA, and 1 mM dithiothreitol, at 37°C) [Kwon 2008]; 0.0052 mM for 3beta-hydroxyolean-12-en-28-oic acid (in 50 mM citrate (pH 6.0), 0.1 M NaCl, 1 mM EDTA, and 1 mM dithiothreitol, at 37°C) [Kwon 2008]; 0.0078 mM for 3beta-acetoxyolean-12-en-28-acid (in 50 mM citrate (pH 6.0), 0.1 M NaCl, 1 mM EDTA, and 1 mM dithiothreitol, at 37°C) [Kwon 2008]; 0.0093 mM for 3beta-acetoxyolean-12-en-28-aldehyde (in 50 mM citrate (pH 6.0), 0.1 M NaCl, 1 mM EDTA, and 1 mM dithiothreitol, at 37°C) [Kwon 2008]; 0.0138 mM for glycyrrhetic acid (in 50 mM citrate (pH 6.0), 0.1 M NaCl, 1 mM EDTA, and 1 mM dithiothreitol, at 37°C) [Kwon 2008]; 0.044 mM for 3beta-acetoxy-28-hydroxyolean-12-ene (in 50 mM citrate (pH 6.0), 0.1 M NaCl, 1 mM EDTA, and 1 mM dithiothreitol, at 37°C) [Kwon 2008]; 0.05 mM for stigmasterol (IC50 above 0.05 mM, in 50 mM citrate (pH 6.0), 0.1 M NaCl, 1 mM EDTA, and 1 mM dithiothreitol, at 37°C) [Kwon 2008]; 0.05 mM for taraxerol (IC50 above 0.05 mM, in 50 mM citrate (pH 6.0), 0.1 M NaCl, 1 mM EDTA, and 1 mM dithiothreitol, at 37°C) [Kwon 2008]; 0.05 mM for 3beta-acetoxy-17beta-hydroxy-28-norolean-12-ene (IC50 above 0.05 mM, in 50 mM citrate (pH 6.0), 0.1 M NaCl, 1 mM EDTA, and 1 mM dithiothreitol, at 37°C) [Kwon 2008]; 0.00087 mM for 8-hydroxy-3-methoxy-11-oxo-1-pentanoyl-6-pentyl-11H-dibenzo[b,e][1,4]dioxepine-7-carboxylic acid [Seo 2009a]; 0.00248 mM for 3-[(1-butyl-1,6-dimethoxy-3-oxo-1,3-dihydro-2-benzofuran-4-yl)oxy]-4,6-dihydroxy-2-pentylbenzoic acid [Seo 2009a]; 0.00302 mM for methyl 8-hydroxy-3-methoxy-11-oxo-1-pentanoyl-6-pentyl-11H-dibenzo[b,e][1,4]dioxepine-7-carboxylate [Seo 2009a]; 0.00308 mM for ursolic acid [Seo 2009a]; 0.00686 mM for 3-butyl-7-(2,4-dihydroxy-6-pentylphenoxy)-3,5-dimethoxy-2-benzofuran-1(3H)-one [Seo 2009a]
IC50 in Homo sapiens: 0.00742 mM for methyl 3,8-dimethoxy-11-oxo-1-pentanoyl-6-pentyl-11H-dibenzo[b,e][1,4]dioxepine-7-carboxylate [Seo 2009a]; 0.0635 mM for 3-hydroxy-4-(methoxycarbonyl)-2,5-dimethylphenyl 3-acetyl-2,4-dihydroxy-6-methylbenzoate [Seo 2009a]; 0.2 mM for methyl 2,4-dihydroxy-6-methylbenzoate (above) [Seo 2009a]; 0.2 mM for methyl 3-formyl-2,4-dihydroxy-6-methylbenzoate (above) [Seo 2009a]; 0.2 mM for 1-(2,6-dihydroxy-4-methoxy-3-methylphenyl)ethanone (above) [Seo 2009a]; 0.0117 mM for (2E)-3-[4-hydroxy-2-methoxy-5-(2-methylbut-3-en-2-yl)phenyl]-1-(4-methoxyphenyl)prop-2-en-1-one (pH 6.0, 37°C) [Yoon 2009]; 0.0173 mM for 4-[(1E)-3-(4-hydroxyphenyl)-3-oxoprop-1-en-1-yl]-5-methoxy-2-(2-methylbut-3-en-2-yl)phenyl acetate (pH 6.0, 37°C) [Yoon 2009]; 0.0183 mM for (2E)-3-[2,4-dimethoxy-5-(2-methylbut-3-en-2-yl)phenyl]-1-(4-hydroxyphenyl)prop-2-en-1-one (pH 6.0, 37°C) [Yoon 2009]; 0.0191 mM for (2E)-3-[4-hydroxy-2-methoxy-5-(2-methylbut-3-en-2-yl)phenyl]-1-(4-hydroxyphenyl)prop-2-en-1-one (pH 6.0, 37°C) [Yoon 2009]; 0.0192 mM for 4-[(2E)-3-[4-hydroxy-2-methoxy-5-(2-methylbut-3-en-2-yl)phenyl]prop-2-enoyl]phenyl acetate (pH 6.0, 37°C) [Yoon 2009]; 0.0194 mM for 5-methoxy-4-[(1E)-3-(4-methoxyphenyl)-3-oxoprop-1-en-1-yl]-2-(2-methylbut-3-en-2-yl)phenyl acetate (pH 6.0, 37°C) [Yoon 2009]; 0.0198 mM for (2E)-3-[2,4-dimethoxy-5-(2-methylbut-3-en-2-yl)phenyl]-1-(4-methoxyphenyl)prop-2-en-1-one (pH 6.0, 37°C) [Yoon 2009]; 0.0207 mM for (2E)-3-[4-hydroxy-2-methoxy-5-(3-methylbut-3-en-2-yl)phenyl]-1-(4-hydroxyphenyl)prop-2-en-1-one (pH 6.0, 37°C) [Yoon 2009]; 0.0292 mM for 4-[(2E)-3-[2,4-dimethoxy-5-(2-methylbut-3-en-2-yl)phenyl]prop-2-enoyl]phenyl acetate (pH 6.0, 37°C) [Yoon 2009]; 0.0309 mM for (2E)-3-[4-hydroxy-2-methoxy-3-(3-methylbut-2-en-1-yl)phenyl]-1-(4-hydroxyphenyl)prop-2-en-1-one (pH 6.0, 37°C) [Yoon 2009]; 0.05 mM for 4-[(2E)-3-[4-(acetyloxy)-2-methoxy-5-(2-methylbut-3-en-2-yl)phenyl]prop-2-enoyl]phenyl acetate (above, pH 6.0, 37°C) [Yoon 2009]; 0.05 mM for 7-hydroxy-2-(4-hydroxyphenyl)-2,3-dihydro-4H-chromen-4-one (above, pH 6.0, 37°C) [Yoon 2009]; 0.05 mM for (2E)-3-(4-hydroxy-2-methoxyphenyl)-1-(4-hydroxyphenyl)prop-2-en-1-one (above, pH 6.0, 37°C) [Yoon 2009]; 0.05 mM for (2E)-1-(2,4-dihydroxyphenyl)-3-(4-hydroxyphenyl)prop-2-en-1-one (above, pH 6.0, 37°C) [Yoon 2009]; 0.00019 mM for aquastatin A [Seo 2009b]; 0.00022 mM for 4-[(2,4-dihydroxy-6-pentadecylbenzoyl)oxy]-2-hydroxy-6-methylbenzoic acid [Seo 2009b]; 0.00059 mM for 4-(beta-D-galactopyranosyloxy)-2-hydroxy-6-pentadecylbenzoic acid [Seo 2009b]

References:
[Ferreira 2006] Ferreira, C.V.; Justo, G.Z.; Souza, A.C.; Queiroz, K.C.; Zambuzzi, W.F.; Aoyama, H.; Peppelenbosch, M.P. Natural compounds as a source of protein tyrosine phosphatase inhibitors: application to the rational design of small-molecule derivatives (2006), Biochimie, 88, 1859-1873.
[Lavecchia 2006] Lavecchia, A.; Cosconati, S.; Limongelli, V.; Novellino, E. Modeling of Cdc25B dual specificity protein phosphatase inhibitors: docking of ligands and enzymatic inhibition mechanism (2006), ChemMedChem, 1, 540-550.
[Chen 2007] Chen, Y.; Xu, Y.; Bao, Q.; Xing, Y.; Li, Z.; Lin, Z.; Stock, J.B.; Jeffrey, P.D.; Shi, Y. Structural and biochemical insights into the regulation of protein phosphatase 2A by small t antigen of SV40 (2007), Nat. Struct. Mol. Biol., 14, 527-534.
[Yu 2007] Yu, X.; Sun, J.P.; He, Y.; Guo, X.; Liu, S.; Zhou, B.; Hudmon, A.; Zhang, Z.Y. Structure, inhibitor, and regulatory mechanism of Lyp, a lymphoid-specific tyrosine phosphatase implicated in autoimmune diseases (2007), Proc. Natl. Acad. Sci. USA, 104, 19767-19772.
[Zhang 2008b] Zhang, Y.N.; Zhang, W.; Hong, D.; Shi, L.; Shen, Q.; Li, J.Y.; Li, J.; Hu, L.H. Oleanolic acid and its derivatives: new inhibitor of protein tyrosine phosphatase 1B with cellular activities (2008), Bioorg. Med. Chem., 16, 8697-8705.
[Lawrence 2008] Lawrence, H.R.; Pireddu, R.; Chen, L.; Luo, Y.; Sung, S.S.; Szymanski, A.M.; Yip, M.L.; Guida, W.C.; Sebti, S.M.; Wu, J.; Lawrence, N.J. Inhibitors of Src homology-2 domain containing protein tyrosine phosphatase-2 (Shp2) based on oxindole scaffolds (2008), J. Med. Chem., 51, 4948-4956.
[Thuong 2008] Thuong, P.T.; Lee, C.H.; Dao, T.T.; Nguyen, P.H.; Kim, W.G.; Lee, S.J.; Oh, W.K. Triterpenoids from the leaves of Diospyros kaki (persimmon) and their inhibitory effects on protein tyrosine phosphatase 1B (2008), J. Nat. Prod., 71, 1775-1778.
[Ishino 2008] Ishino, Y.; Zhu, C.; Harris, D.L.; Joyce, N.C. Protein tyrosine phosphatase-1B (PTP1B) helps regulate EGF-induced stimulation of S-phase entry in human corneal endothelial cells (2008), Mol. Vis., 14, 61-70.
[Kwon 2008] Kwon, J.H.; Chang, M.J.; Seo, H.W.; Lee, J.H.; Min, B.S.; Na, M.; Kim, J.C.; Woo, M.H.; Choi, J.S.; Lee, H.K.; Bae, K. Triterpenoids and a sterol from the stem-bark of Styrax japonica and their protein tyrosine phosphatase 1B inhibitory activities (2008), Phytother. Res., 22, 1303-1306.
[Seo 2009a] Seo, C.; Sohn, J.H.; Ahn, J.S.; Yim, J.H.; Lee, H.K.; Oh, H. Protein tyrosine phosphatase 1B inhibitory effects of depsidone and pseudodepsidone metabolites from the Antarctic lichen Stereocaulon alpinum (2009), Bioorg. Med. Chem. Lett., 19, 2801-2803.
[Yoon 2009] Yoon, G.; Lee, W.; Kim, S.N.; Cheon, S.H. Inhibitory effect of chalcones and their derivatives from Glycyrrhiza inflata on protein tyrosine phosphatase 1B (2009), Bioorg. Med. Chem. Lett., 19, 5155-5157.
[Seo 2009b] Seo, C.; Sohn, J.H.; Oh, H.; Kim, B.Y.; Ahn, J.S. Isolation of the protein tyrosine phosphatase 1B inhibitory metabolite from the marine-derived fungus Cosmospora sp. SF-5060 (2009), Bioorg. Med. Chem. Lett., 19, 6095-6097.
[Liu 2011] Liu, Z.; Lee, W.; Kim, S.N.; Yoon, G.; Cheon, S.H. Design, synthesis, and evaluation of bromo-retrochalcone derivatives as protein tyrosine phosphatase 1B inhibitors (2011), Bioorg. Med. Chem. Lett., 21, 3755-3758.
[Meng 2013] Meng, F.G.; Zhang, Z.Y. Redox regulation of protein tyrosine phosphatase activity by hydroxyl radical (2013), Biochim. Biophys. Acta, 1834, 464-469.
[Bellomo 2014] Bellomo, E.; Massarotti, A.; Hogstrand, C.; Maret, W. Zinc ions modulate protein tyrosine phosphatase 1B activity (2014), Metallomics, 6, 1229-1239.
[Ge 2016] Ge, L.; Li, K.S.; Li, M.M.; Xiao, P.; Hou, X.B.; Chen, X.; Liu, H.D.; Lin, A.; Yu, X.; Ren, G.J.; Fang, H.; Sun, J.P. Identification of a benzo imidazole thiazole derivative as the specific irreversible inhibitor of protein tyrosine phosphatase (2016), Bioorg. Med. Chem. Lett., 26, 4795-4798 .
[Hon 2017] Hon, J.; Hwang, M.S.; Charnetzki, M.A.; Rashed, I.J.; Brady, P.B.; Quillin, S.; Makinen, M.W. Kinetic characterization of the inhibition of protein tyrosine phosphatase-1B by vanadyl (VO2+) chelates (2017), J. Biol. Inorg. Chem., 22, 1267-1279 .
[Sarabia-Sanchez 2017] Sarabia-Sanchez, M.J.; Trejo-Soto, P.J.; Velazquez-Lopez, J.M.; Carvente-Garcia, C.; Castillo, R.; Hernandez-Campos, A.; Avitia-Dominguez, C.; Enriquez-Mendiola, D.; Sierra-Campos, E.; Valdez-Solana, M.; Salas-Pacheco, J.M.; Tellez-Valencia, A. Novel mixed-type inhibitors of protein tyrosine phosphatase 1B. Kinetic and computational studies (2017), Molecules, 22, 2262-2278 .